Organism: Escherichia coli K-12 MG1655
Location: Cytoplasm
General function: Involved in fatty acid biosynthetic process
Specific function: Carrier of the growing fatty acid chain in fatty acid biosynthesis

## Pathways
phospholipid biosynthesis CL(15:0cyclo/15:0cyclo/15:0cyclo/18:1(9Z)) (PW001064); phospholipid biosynthesis CL(15:0cyclo/15:0cyclo/15:0cyclo/19:0cycv8c) (PW001065); phospholipid biosynthesis CL(15:0cyclo/15:0cyclo/18:1(9Z)/15:0cyclo) (PW001082); phospholipid biosynthesis (CDP-DG(16:0/15:0)) (PW001745); phospholipid biosynthesis (CDP-DG(16:1(9Z)/15:0)) (PW001757); phospholipid biosynthesis (CDP-DG(18:0/10:0)) (PW001761); phospholipid biosynthesis (CDP-DG(18:0/12:0)) (PW001762); phospholipid biosynthesis (CDP-DG(18:0/15:0) (PW001766); phospholipid biosynthesis (CDP-DG(18:0/19:1(9Z))) (PW001776); phospholipid biosynthesis (CDP-DG(18:1(9Z)/15:0)) (PW001782); phospholipid biosynthesis (CDP-DG(18:1(9Z)/19:1(9Z))) (PW001785); phospholipid biosynthesis (CDP-DG(19:1(9Z)/14:0)) (PW001788); phospholipid biosynthesis (CDP-DG(19:1(9Z)/16:0)) (PW001790); phospholipid biosynthesis (CDP-DG(19:1(9Z)/18:0)) (PW001791); phospholipid biosynthesis (CDP-DG(19:1(9Z)/19:1(9Z))) (PW001792); phospholipid biosynthesis (CL(10:0(3-OH)/10:0/10:0(3-OH)/10:0)) (PW001899); phospholipid biosynthesis (CL(10:0(3-OH)/12:0(3-OH)/10:0(3-OH)/12:0(3-OH))) (PW001900); phospholipid biosynthesis (CL(10:0(3-OH)/12:0/10:0(3-OH)/12:0)) (PW001901); phospholipid biosynthesis (CL(10:0(3-OH)/15:0cyclo/10:0(3-OH)/15:0cyclo)) (PW001902); phospholipid biosynthesis (CL(10:0(3-OH)/16:0/10:0(3-OH)/16:0)) (PW001904); phospholipid biosynthesis (CL(10:0(3-OH)/16:1(9Z)/10:0(3-OH)/16:1(9Z))) (PW001903); phospholipid biosynthesis (CL(10:0(3-OH)/17:0cycw7c/10:0(3-OH)/17:0cycw7c)) (PW001906); phospholipid biosynthesis (CL(10:0(3-OH)/17:0cycw7c/14:0/14:0)) (PW001907); phospholipid biosynthesis (CL(10:0(3-OH)/19:0cycv8c/10:0(3-OH)/19:0cycv8c)) (PW001908); phospholipid biosynthesis (CL(10:0(3-OH)/19:iso/10:0(3-OH)/19:iso)) (PW001909); phospholipid biosynthesis (CL(10:0/10:0(3-OH)/10:0/10:0(3-OH))) (PW001910); phospholipid biosynthesis (CL(10:0/12:0(3-OH)/10:0/12:0(3-OH))) (PW001911); phospholipid biosynthesis (CL(10:0/17:0cycw7c/14:0/14:0)) (PW001912); phospholipid biosynthesis (CL(12:0(3-OH)/10:0(3-OH)/12:0(3-OH)/10:0(3-OH))) (PW001913); phospholipid biosynthesis (CL(12:0(3-OH)/10:0/12:0(3-OH)/10:0)) (PW001914); phospholipid biosynthesis (CL(12:0(3-OH)/12:0(3-OH)/12:0/12:0)) (PW001915); phospholipid biosynthesis (CL(12:0(3-OH)/12:0/12:0/12:0)) (PW001917); phospholipid biosynthesis (CL(12:0(3-OH)/14:0(3-OH)/12:0(3-OH)/14:0(3-OH))) (PW001918); phospholipid biosynthesis (CL(12:0(3-OH)/14:0/12:0(3-OH)/14:0)) (PW001919); phospholipid biosynthesis (CL(12:0(3-OH)/15:0/12:0(3-OH)/15:0)) (PW001920); phospholipid biosynthesis (CL(12:0(3-OH)/15:0cyclo/12:0(3-OH)/15:0cyclo)) (PW001921); phospholipid biosynthesis (CL(12:0(3-OH)/17:0cycw7c/12:0(3-OH)/17:0cycw7c)) (PW001922); phospholipid biosynthesis (CL(12:0(3-OH)/17:0cycw7c/12:0/12:0)) (PW001923); phospholipid biosynthesis (CL(12:0(3-OH)/18:1(9Z)/12:0(3-OH)/18:1(9Z))) (PW001924); phospholipid biosynthesis (CL(12:0(3-OH)/19:0cycv8c/12:0(3-OH)/19:0cycv8c)) (PW001925); phospholipid biosynthesis (CL(12:0(3-OH)/19:iso/12:0(3-OH)/19:iso)) (PW001926); phospholipid biosynthesis (CL(12:0/10:0(3-OH)/12:0/10:0(3-OH))) (PW001928); phospholipid biosynthesis (CL(12:0/12:0(3-OH)/12:0/12:0)) (PW001929); phospholipid biosynthesis (CL(12:0/12:0/12:0/12:0)) (PW001930); phospholipid biosynthesis (CL(12:0/14:0(3-OH)/12:0/14:0(3-OH))) (PW001931); phospholipid biosynthesis (CL(12:0/17:0cycw7c/12:0/12:0)) (PW001932); phospholipid biosynthesis (CL(12:0/19:iso/12:0/19:iso)) (PW001933); phospholipid biosynthesis (CL(14:0(3-OH)/12:0(3-OH)/14:0(3-OH)/12:0(3-OH))) (PW001934); phospholipid biosynthesis (CL(14:0(3-OH)/12:0/14:0(3-OH)/12:0)) (PW001935); phospholipid biosynthesis (CL(14:0(3-OH)/14:0(3-OH)/14:0/14:0)) (PW001936); phospholipid biosynthesis (CL(14:0(3-OH)/14:0/14:0/14:0)) (PW001937); phospholipid biosynthesis (CL(14:0(3-OH)/16:0/16:0/16:0)) (PW001938); phospholipid biosynthesis (CL(14:0(3-OH)/16:1(9Z)/14:0(3-OH)/16:1(9Z))) (PW001939); phospholipid biosynthesis (CL(14:0(3-OH)/16:1(9Z)/14:0/14:0)) (PW001940); phospholipid biosynthesis (CL(14:0(3-OH)/17:0cycw7c/14:0(3-OH)/17:0cycw7c)) (PW001941); phospholipid biosynthesis (CL(14:0(3-OH)/17:0cycw7c/14:0/14:0)) (PW001942); phospholipid biosynthesis (CL(14:0/12:0(3-OH)/14:0/12:0(3-OH))) (PW001943); phospholipid biosynthesis (CL(14:0/14:0(3-OH)/14:0/14:0)) (PW001944); phospholipid biosynthesis (CL(14:0/15:0cyclo/17:0cycw7c/14:0) (PW001030); phospholipid biosynthesis (CL(15:0/10:0(3-OH)/15:0/10:0(3-OH))) (PW001945); phospholipid biosynthesis (CL(15:0/12:0(3-OH)/15:0/12:0(3-OH))) (PW001946); phospholipid biosynthesis (CL(15:0/14:0(3-OH)/14:0/14:0)) (PW001947); phospholipid biosynthesis (CL(15:0cyclo/10:0(3-OH)/15:0cyclo/10:0(3-OH))) (PW001948); phospholipid biosynthesis (CL(15:0cyclo/15:0cyclo/15:0cyclo/15:0cyclo)) (PW002015); phospholipid biosynthesis (CL(15:0cyclo/15:0cyclo/18:1(9Z)/16:0)) (PW001713); phospholipid biosynthesis (CL(15:0cyclo/15:0cyclo/18:1(9Z)/16:0)) 1442599180 (PW002016); phospholipid biosynthesis (CL(15:0cyclo/15:0cyclo/19:0cycv8c/19:0cycv8c)) (PW001789); phospholipid biosynthesis (CL(15:0cyclo/16:0/19:0cycv8c/15:0cyclo)) (PW001114); phospholipid biosynthesis (CL(16:0/10:0(3-OH)/16:0/10:0(3-OH))) (PW001949); phospholipid biosynthesis (CL(16:0/12:0/12:0/12:0)) 2 (PW001952); phospholipid biosynthesis (CL(16:0/14:0(3-OH)/16:0/14:0(3-OH))) (PW001951); phospholipid biosynthesis (CL(16:0/16:0/16:0/16:0)) (PW002010); phospholipid biosynthesis (CL(16:1(9Z)/10:0/14:0/14:0)) (PW001954); phospholipid biosynthesis (CL(16:1(9Z)/12:0/12:0/12:0)) (PW001955); phospholipid biosynthesis (CL(16:1(9Z)/14:0(3-OH)/14:0/14:0)) (PW001957); phospholipid biosynthesis (CL(16:1(9Z)/14:0(3-OH)/16:1(9Z)/14:0(3-OH))) (PW001958); phospholipid biosynthesis (CL(16:1(9Z)/17:0cycw7c/14:0/17:0cycw7c)) (PW001959); phospholipid biosynthesis (CL(16:1(9Z)/18:1(9Z)/16:1(9Z)/14:0)) (PW001759); phospholipid biosynthesis (CL(16:1(9Z)/19:0/14:0/14:0)) (PW001960); phospholipid biosynthesis (CL(16:1(9Z)/19:0/16:0/16:0)) (PW001961); phospholipid biosynthesis (CL(16:1(9Z)/19:0/16:1(9Z)/19:0)) (PW001962); phospholipid biosynthesis (CL(16:1(9Z)/19:0cycv8c/16:1(9Z)/19:0cycv8c)) (PW002017); phospholipid biosynthesis (CL(17:0/16:1(9Z)/14:0/14:0)) (PW001963); phospholipid biosynthesis (CL(17:0/16:1(9Z)/16:0/16:0)) (PW001964); phospholipid biosynthesis (CL(17:0cycw7c/10:0(3-OH)/10:0/10:0)) (PW001965); phospholipid biosynthesis (CL(17:0cycw7c/10:0(3-OH)/14:0/14:0)) (PW001966); phospholipid biosynthesis (CL(17:0cycw7c/10:0(3-OH)/17:0cycw7c/10:0(3-OH))) (PW001967); phospholipid biosynthesis (CL(17:0cycw7c/10:0/14:0/14:0)) (PW001968); phospholipid biosynthesis (CL(17:0cycw7c/12:0(3-OH)/12:0/12:0)) (PW001969); phospholipid biosynthesis (CL(17:0cycw7c/12:0(3-OH)/17:0cycw7c/12:0(3-OH))) (PW001970); phospholipid biosynthesis (CL(17:0cycw7c/12:0/12:0/12:0)) (PW001972); phospholipid biosynthesis (CL(17:0cycw7c/16:1(9Z)/14:0/17:0cycw7c)) (PW001692); phospholipid biosynthesis (CL(17:0cycw7c/16:1(9Z)/16:1(9Z)/14:0)) (PW001694); phospholipid biosynthesis (CL(17:0cycw7c/16:1(9Z)/17:0cycw7c/14:0)) (PW001695); phospholipid biosynthesis (CL(17:0cycw7c/16:1(9Z)/17:0cycw7c/16:1(9Z))) (PW001696); phospholipid biosynthesis (CL(17:0cycw7c/16:1(9Z)/17:0cycw7c/17:0cycw7c)) (PW001697); phospholipid biosynthesis (CL(17:0cycw7c/16:1(9Z)/17:0cycw7c/18:1(9Z))) (PW001698); phospholipid biosynthesis (CL(17:0cycw7c/16:1(9Z)/17:0cycw7c/19:0cycv8c)) (PW001699); phospholipid biosynthesis (CL(17:0cycw7c/16:1(9Z)/18:1(9Z)/17:0cycw7c)) (PW001700); phospholipid biosynthesis (CL(17:0cycw7c/16:1(9Z)/19:0cycv8c/17:0cycw7c)) (PW001701); phospholipid biosynthesis (CL(17:0cycw7c/17:0cycw7c/14:0/15:0cyclo)) (PW001702); phospholipid biosynthesis (CL(17:0cycw7c/17:0cycw7c/14:0/16:0)) (PW001703); phospholipid biosynthesis (CL(17:0cycw7c/17:0cycw7c/14:0/16:1(9Z))) (PW001704); phospholipid biosynthesis (CL(17:0cycw7c/17:0cycw7c/14:0/17:0cycw7c)) (PW001705); phospholipid biosynthesis (CL(17:0cycw7c/17:0cycw7c/14:0/18:1(9Z))) (PW001706); phospholipid biosynthesis (CL(17:0cycw7c/17:0cycw7c/14:0/19:0cycv8c)) (PW001707); phospholipid biosynthesis (CL(17:0cycw7c/17:0cycw7c/17:0cycw7c/14:0)) (PW001708); phospholipid biosynthesis (CL(17:0cycw7c/17:0cycw7c/17:0cycw7c/17:0cycw7c)) (PW001709); phospholipid biosynthesis (CL(17:0cycw7c/18:1(9Z)/14:0/14:0)) (PW001710); phospholipid biosynthesis (CL(17:0cycw7c/18:1(9Z)/14:0/17:0cycw7c)) (PW001711); phospholipid biosynthesis (CL(17:0cycw7c/18:1(9Z)/14:0/18:1(9Z))) (PW001712); phospholipid biosynthesis (CL(17:0cycw7c/18:1(9Z)/17:0cycw7c/14:0)) (PW001464); phospholipid biosynthesis (CL(17:0cycw7c/18:1(9Z)/17:0cycw7c/17:0cycw7c)) (PW001465); phospholipid biosynthesis (CL(17:0cycw7c/18:1(9Z)/17:0cycw7c/18:1(9Z))) (PW001466); phospholipid biosynthesis (CL(17:0cycw7c/18:1(9Z)/17:0cycw7c/19:0cycv8c)) (PW001467); phospholipid biosynthesis (CL(17:0cycw7c/18:1(9Z)/18:1(9Z)/14:0)) (PW001473); phospholipid biosynthesis (CL(17:0cycw7c/18:1(9Z)/19:0cycv8c/17:0cycw7c)) (PW001474); phospholipid biosynthesis (CL(17:0cycw7c/19:0cycv8c/14:0/14:0)) (PW001475); phospholipid biosynthesis (CL(17:0cycw7c/19:0cycv8c/14:0/17:0cycw7c)) (PW001476); phospholipid biosynthesis (CL(17:0cycw7c/19:0cycv8c/14:0/19:0cycv8c)) (PW001482); phospholipid biosynthesis (CL(17:0cycw7c/19:0cycv8c/17:0cycw7c/14:0)) (PW001483); phospholipid biosynthesis (CL(17:0cycw7c/19:0cycv8c/17:0cycw7c/19:0cycv8c)) (PW001484); phospholipid biosynthesis (CL(17:0cycw7c/19:0cycv8c/19:0cycv8c/14:0)) (PW001485); phospholipid biosynthesis (CL(17:0cycw7c/19:iso/17:0cycw7c/19:iso)) (PW001973); phospholipid biosynthesis (CL(18:0/10:0/10:0/10:0)) (PW001974); phospholipid biosynthesis (CL(18:0/12:0/12:0/12:0)) (PW001975); phospholipid biosynthesis (CL(18:1(11Z)/10:0/10:0/10:0)) (PW001976); phospholipid biosynthesis (CL(18:1(11Z)/12:0/12:0/12:0)) (PW001977); phospholipid biosynthesis (CL(18:1(11Z)/17:0/14:0/14:0)) (PW001978); phospholipid biosynthesis (CL(18:1(11Z)/19:0/14:0/14:0)) (PW001979); phospholipid biosynthesis (CL(18:1(11Z)/19:0/18:1(11Z)/19:0)) (PW001980); phospholipid biosynthesis (CL(18:1(11Z)/19:0/19:0/19:0)) (PW001981); phospholipid biosynthesis (CL(18:1(9Z)/12:0(3-OH)/18:1(9Z)/12:0(3-OH))) (PW001982); phospholipid biosynthesis (CL(18:1(9Z)/14:0/14:0/14:0)) (PW001493); phospholipid biosynthesis (CL(18:1(9Z)/14:0/14:0/17:0cycw7c)) (PW001492); phospholipid biosynthesis (CL(18:1(9Z)/14:0/14:0/18:1(9Z))) (PW001494); phospholipid biosynthesis (CL(18:1(9Z)/14:0/14:0/19:0cycv8c)) (PW001495); phospholipid biosynthesis (CL(18:1(9Z)/14:0/17:0cycw7c/14:0)) (PW001498); phospholipid biosynthesis (CL(18:1(9Z)/14:0/17:0cycw7c/17:0cycw7c)) (PW001499); phospholipid biosynthesis (CL(18:1(9Z)/14:0/18:1(9Z)/14:0)) (PW001500); phospholipid biosynthesis (CL(18:1(9Z)/14:0/19:0cycv8c/14:0)) (PW001502); phospholipid biosynthesis (CL(18:1(9Z)/14:0/19:0cycv8c/19:0cycv8c) 2) (PW001781); phospholipid biosynthesis (CL(18:1(9Z)/14:0/19:0cycv8c/19:0cycv8c)) (PW001506); phospholipid biosynthesis (CL(18:1(9Z)/15:0cyclo/14:0/15:0cyclo) 5) (PW001717); phospholipid biosynthesis (CL(18:1(9Z)/15:0cyclo/14:0/15:0cyclo)) (PW001507); phospholipid biosynthesis (CL(18:1(9Z)/15:0cyclo/14:0/18:1(9Z))) (PW001514); phospholipid biosynthesis (CL(18:1(9Z)/15:0cyclo/15:0cyclo/14:0)) (PW001515); phospholipid biosynthesis (CL(18:1(9Z)/15:0cyclo/15:0cyclo/17:0cycw7c)) (PW001516); phospholipid biosynthesis (CL(18:1(9Z)/15:0cyclo/15:0cyclo/19:0cycv8c)) (PW001517); phospholipid biosynthesis (CL(18:1(9Z)/15:0cyclo/16:0/18:1(9Z))) (PW001518); phospholipid biosynthesis (CL(18:1(9Z)/15:0cyclo/16:1(9Z)/18:1(9Z))) (PW001519); phospholipid biosynthesis (CL(18:1(9Z)/15:0cyclo/17:0cycw7c/15:0cyclo)) (PW001527); phospholipid biosynthesis (CL(18:1(9Z)/15:0cyclo/17:0cycw7c/17:0cycw7c)) (PW001528); phospholipid biosynthesis (CL(18:1(9Z)/15:0cyclo/17:0cycw7c/18:1(9Z))) (PW001529); phospholipid biosynthesis (CL(18:1(9Z)/15:0cyclo/18:1(9Z)/14:0)) (PW001530); phospholipid biosynthesis (CL(18:1(9Z)/15:0cyclo/18:1(9Z)/15:0cyclo)) (PW001531); phospholipid biosynthesis (CL(18:1(9Z)/15:0cyclo/18:1(9Z)/16:0)) (PW001532); phospholipid biosynthesis (CL(18:1(9Z)/15:0cyclo/18:1(9Z)/16:1(9Z))) (PW001533); phospholipid biosynthesis (CL(18:1(9Z)/15:0cyclo/18:1(9Z)/17:0cycw7c)) (PW001534); phospholipid biosynthesis (CL(18:1(9Z)/15:0cyclo/18:1(9Z)/18:1(9Z))) (PW001540); phospholipid biosynthesis (CL(18:1(9Z)/15:0cyclo/18:1(9Z)/19:0cycv8c)) (PW001541); phospholipid biosynthesis (CL(18:1(9Z)/15:0cyclo/19:0cycv8c/15:0cyclo)) (PW001577); phospholipid biosynthesis (CL(18:1(9Z)/15:0cyclo/19:0cycv8c/18:1(9Z))) (PW001578); phospholipid biosynthesis (CL(18:1(9Z)/15:0cyclo/19:0cycv8c/19:0cycv8c)) (PW001579); phospholipid biosynthesis (CL(18:1(9Z)/16:0/14:0/14:0)) (PW001580); phospholipid biosynthesis (CL(18:1(9Z)/16:0/14:0/16:0)) (PW001581); phospholipid biosynthesis (CL(18:1(9Z)/16:0/14:0/18:1(9Z))) (PW001582); phospholipid biosynthesis (CL(18:1(9Z)/16:0/16:0/14:0)) (PW002011); phospholipid biosynthesis (CL(18:1(9Z)/16:0/16:0/17:0cycw7c)) (PW002012); phospholipid biosynthesis (CL(18:1(9Z)/16:0/16:0/19:0cycv8c) 2) (PW001783); phospholipid biosynthesis (CL(18:1(9Z)/16:0/16:0/19:0cycv8c)) (PW001583); phospholipid biosynthesis (CL(18:1(9Z)/16:0/16:1(9Z)/18:1(9Z))) (PW002013); phospholipid biosynthesis (CL(18:1(9Z)/16:0/17:0cycw7c/16:0)) (PW001584); phospholipid biosynthesis (CL(18:1(9Z)/16:0/17:0cycw7c/17:0cycw7c)) (PW001585); phospholipid biosynthesis (CL(18:1(9Z)/16:0/17:0cycw7c/18:1(9Z))) (PW001586); phospholipid biosynthesis (CL(18:1(9Z)/16:0/18:1(9Z)/14:0)) (PW001587); phospholipid biosynthesis (CL(18:1(9Z)/16:0/18:1(9Z)/16:0)) (PW001588); phospholipid biosynthesis (CL(18:1(9Z)/16:0/18:1(9Z)/16:1(9Z))) (PW001594); phospholipid biosynthesis (CL(18:1(9Z)/16:0/18:1(9Z)/17:0cycw7c)) (PW001595); phospholipid biosynthesis (CL(18:1(9Z)/16:0/18:1(9Z)/18:1(9Z))) (PW001596); phospholipid biosynthesis (CL(18:1(9Z)/16:0/18:1(9Z)/19:0cycv8c)) (PW001597); phospholipid biosynthesis (CL(18:1(9Z)/16:0/19:0cycv8c/16:0)) (PW001598); phospholipid biosynthesis (CL(18:1(9Z)/16:0/19:0cycv8c/18:1(9Z))) (PW001599); phospholipid biosynthesis (CL(18:1(9Z)/16:0/19:0cycv8c/19:0cycv8c)) (PW001600); phospholipid biosynthesis (CL(18:1(9Z)/16:1(9Z)/14:0/14:0)) (PW001601); phospholipid biosynthesis (CL(18:1(9Z)/16:1(9Z)/14:0/16:1(9Z))) (PW001607); phospholipid biosynthesis (CL(18:1(9Z)/16:1(9Z)/14:0/18:1(9Z))) (PW001608); phospholipid biosynthesis (CL(18:1(9Z)/16:1(9Z)/16:1(9Z)/14:0)) (PW001609); phospholipid biosynthesis (CL(18:1(9Z)/16:1(9Z)/16:1(9Z)/17:0cycw7c)) (PW001610); phospholipid biosynthesis (CL(18:1(9Z)/16:1(9Z)/16:1(9Z)/19:0cycv8c)) (PW001612); phospholipid biosynthesis (CL(18:1(9Z)/16:1(9Z)/17:0cycw7c/16:1(9Z))) (PW001613); phospholipid biosynthesis (CL(18:1(9Z)/16:1(9Z)/17:0cycw7c/17:0cycw7c)) (PW001618); phospholipid biosynthesis (CL(18:1(9Z)/16:1(9Z)/17:0cycw7c/18:1(9Z))) (PW001619); phospholipid biosynthesis (CL(18:1(9Z)/16:1(9Z)/18:1(9Z)/14:0)) (PW001620); phospholipid biosynthesis (CL(18:1(9Z)/16:1(9Z)/18:1(9Z)/16:1(9Z))) (PW001621); phospholipid biosynthesis (CL(18:1(9Z)/16:1(9Z)/18:1(9Z)/17:0cycw7c)) (PW002014); phospholipid biosynthesis (CL(18:1(9Z)/16:1(9Z)/18:1(9Z)/18:1(9Z))) (PW001622); phospholipid biosynthesis (CL(18:1(9Z)/16:1(9Z)/18:1(9Z)/19:0cycv8c)) (PW001623); phospholipid biosynthesis (CL(18:1(9Z)/16:1(9Z)/19:0cycv8c/16:1(9Z))) (PW001629); phospholipid biosynthesis (CL(18:1(9Z)/16:1(9Z)/19:0cycv8c/18:1(9Z)) 2) (PW001784); phospholipid biosynthesis (CL(18:1(9Z)/16:1(9Z)/19:0cycv8c/18:1(9Z))) (PW001630); phospholipid biosynthesis (CL(18:1(9Z)/16:1(9Z)/19:0cycv8c/19:0cycv8c)) (PW001632); phospholipid biosynthesis (CL(18:1(9Z)/17:0cycw7c/14:0/14:0)) (PW001633); phospholipid biosynthesis (CL(18:1(9Z)/17:0cycw7c/14:0/17:0cycw7c)) (PW001634); phospholipid biosynthesis (CL(18:1(9Z)/17:0cycw7c/14:0/18:1(9Z))) (PW001635); phospholipid biosynthesis (CL(18:1(9Z)/17:0cycw7c/17:0cycw7c/14:0)) (PW001638); phospholipid biosynthesis (CL(18:1(9Z)/17:0cycw7c/17:0cycw7c/17:0cycw7c)) (PW001640); phospholipid biosynthesis (CL(18:1(9Z)/17:0cycw7c/17:0cycw7c/18:1(9Z))) (PW001644); phospholipid biosynthesis (CL(18:1(9Z)/17:0cycw7c/17:0cycw7c/19:0cycv8c)) (PW001645); phospholipid biosynthesis (CL(18:1(9Z)/17:0cycw7c/18:1(9Z)/14:0)) (PW001646); phospholipid biosynthesis (CL(18:1(9Z)/17:0cycw7c/18:1(9Z)/17:0cycw7c)) (PW001647); phospholipid biosynthesis (CL(18:1(9Z)/17:0cycw7c/19:0cycv8c/17:0cycw7c)) (PW001648); phospholipid biosynthesis (CL(18:1(9Z)/18:1(9Z)/14:0/14:0)) (PW001649); phospholipid biosynthesis (CL(18:1(9Z)/18:1(9Z)/14:0/15:0cyclo)) (PW001664); phospholipid biosynthesis (CL(18:1(9Z)/18:1(9Z)/14:0/16:0)) (PW001665); phospholipid biosynthesis (CL(18:1(9Z)/18:1(9Z)/14:0/16:1(9Z))) (PW001666); phospholipid biosynthesis (CL(18:1(9Z)/18:1(9Z)/14:0/17:0cycw7c)) (PW001667); phospholipid biosynthesis (CL(18:1(9Z)/18:1(9Z)/14:0/18:1(9Z))) (PW001668); phospholipid biosynthesis (CL(18:1(9Z)/18:1(9Z)/14:0/19:0cycv8c)) (PW001669); phospholipid biosynthesis (CL(18:1(9Z)/18:1(9Z)/17:0cycw7c/14:0)) (PW001670); phospholipid biosynthesis (CL(18:1(9Z)/18:1(9Z)/17:0cycw7c/15:0cyclo)) (PW001671); phospholipid biosynthesis (CL(18:1(9Z)/18:1(9Z)/17:0cycw7c/16:0)) (PW001672); phospholipid biosynthesis (CL(18:1(9Z)/18:1(9Z)/17:0cycw7c/16:1(9Z))) (PW001673); phospholipid biosynthesis (CL(18:1(9Z)/18:1(9Z)/17:0cycw7c/17:0cycw7c)) (PW001679); phospholipid biosynthesis (CL(18:1(9Z)/18:1(9Z)/17:0cycw7c/18:1(9Z))) (PW001680); phospholipid biosynthesis (CL(18:1(9Z)/18:1(9Z)/17:0cycw7c/19:0cycv8c)) (PW001685); phospholipid biosynthesis (CL(18:1(9Z)/18:1(9Z)/18:1(9Z)/14:0)) (PW001686); phospholipid biosynthesis (CL(18:1(9Z)/18:1(9Z)/18:1(9Z)/17:0cycw7c)) (PW001687); phospholipid biosynthesis (CL(18:1(9Z)/18:1(9Z)/18:1(9Z)/19:0cycv8c)) (PW001026); phospholipid biosynthesis (CL(18:1(9Z)/18:1(9Z)/18:1(9Z)/19:0cycv8c)) 1440195714 (PW001034); phospholipid biosynthesis (CL(18:1(9Z)/18:1(9Z)/18:1(9Z)/19:0cycv8c)) 2 (PW001186); phospholipid biosynthesis (CL(18:1(9Z)/18:1(9Z)/19:0cycv8c/14:0)) (PW001688); phospholipid biosynthesis (CL(18:1(9Z)/18:1(9Z)/19:0cycv8c/15:0cyclo)) (PW001185); phospholipid biosynthesis (CL(18:1(9Z)/18:1(9Z)/19:0cycv8c/16:0)) (PW001194); phospholipid biosynthesis (CL(18:1(9Z)/18:1(9Z)/19:0cycv8c/16:0)) 1442332377 (PW001956); phospholipid biosynthesis (CL(18:1(9Z)/18:1(9Z)/19:0cycv8c/16:1(9Z)) (PW001212); phospholipid biosynthesis (CL(18:1(9Z)/18:1(9Z)/19:0cycv8c/17:0cycw7c)) (PW001210); phospholipid biosynthesis (CL(18:1(9Z)/19:0cycv8c/14:0/14:0)) (PW001211); phospholipid biosynthesis (CL(18:1(9Z)/19:0cycv8c/14:0/18:1(9Z))) (PW001233); phospholipid biosynthesis (CL(18:1(9Z)/19:0cycv8c/14:0/19:0cycv8c)) (PW001234); phospholipid biosynthesis (CL(18:1(9Z)/19:0cycv8c/17:0cycw7c/17:0cycw7c)) (PW001240); phospholipid biosynthesis (CL(18:1(9Z)/19:0cycv8c/17:0cycw7c/18:1(9Z))) (PW001241); phospholipid biosynthesis (CL(18:1(9Z)/19:0cycv8c/18:1(9Z)/14:0)) (PW001244); phospholipid biosynthesis (CL(18:1(9Z)/19:0cycv8c/18:1(9Z)/17:0cycw7c)) (PW001248); phospholipid biosynthesis (CL(18:1(9Z)/19:0cycv8c/19:0cycv8c/14:0)) (PW001249); phospholipid biosynthesis (CL(18:1/18:1/18:1/18:1)) (PW001027); phospholipid biosynthesis (CL(19:0/16:1(9Z)/14:0/14:0)) (PW001983); phospholipid biosynthesis (CL(19:0/16:1(9Z)/16:0/16:0)) (PW001984); phospholipid biosynthesis (CL(19:0/16:1(9Z)/19:0/16:1(9Z))) (PW001985); phospholipid biosynthesis (CL(19:0/18:1(11Z)/14:0/14:0)) (PW001986); phospholipid biosynthesis (CL(19:0/18:1(11Z)/19:0/18:1(11Z))) (PW001987); phospholipid biosynthesis (CL(19:0/18:1(11Z)/19:0/19:0)) (PW001988); phospholipid biosynthesis (CL(19:0cycv8c/10:0(3-OH)/10:0/10:0)) (PW001989); phospholipid biosynthesis (CL(19:0cycv8c/10:0(3-OH)/19:0cycv8c/10:0(3-OH))) (PW001991); phospholipid biosynthesis (CL(19:0cycv8c/12:0(3-OH)/12:0/12:0)) (PW001992); phospholipid biosynthesis (CL(19:0cycv8c/12:0(3-OH)/19:0cycv8c/12:0(3-OH))) (PW001993); phospholipid biosynthesis (CL(19:0cycv8c/14:0/14:0/17:0cycw7c)) (PW001251); phospholipid biosynthesis (CL(19:0cycv8c/14:0/14:0/19:0cycv8c)) (PW001253); phospholipid biosynthesis (CL(19:0cycv8c/14:0/17:0cycw7c/14:0)) (PW001262); phospholipid biosynthesis (CL(19:0cycv8c/14:0/17:0cycw7c/17:0cycw7c)) (PW001263); phospholipid biosynthesis (CL(19:0cycv8c/14:0/19:0cycv8c/14:0)) (PW001275); phospholipid biosynthesis (CL(19:0cycv8c/15:0cyclo/14:0/15:0cyclo)) (PW001276); phospholipid biosynthesis (CL(19:0cycv8c/15:0cyclo/14:0/19:0cycv8c)) (PW001291); phospholipid biosynthesis (CL(19:0cycv8c/15:0cyclo/15:0cyclo/14:0)) (PW001292); phospholipid biosynthesis (CL(19:0cycv8c/15:0cyclo/15:0cyclo/17:0cycw7c)) (PW001298); phospholipid biosynthesis (CL(19:0cycv8c/15:0cyclo/16:0/19:0cycv8c)) (PW001299); phospholipid biosynthesis (CL(19:0cycv8c/15:0cyclo/16:1(9Z)/19:0cycv8c)) (PW001300); phospholipid biosynthesis (CL(19:0cycv8c/15:0cyclo/17:0cycw7c/15:0cyclo)) (PW001301); phospholipid biosynthesis (CL(19:0cycv8c/15:0cyclo/17:0cycw7c/17:0cycw7c)) (PW001302); phospholipid biosynthesis (CL(19:0cycv8c/15:0cyclo/18:1(9Z)/19:0cycv8c)) (PW001304); phospholipid biosynthesis (CL(19:0cycv8c/15:0cyclo/19:0cycv8c/14:0)) (PW001309); phospholipid biosynthesis (CL(19:0cycv8c/15:0cyclo/19:0cycv8c/15:0cyclo)) (PW001310); phospholipid biosynthesis (CL(19:0cycv8c/15:0cyclo/19:0cycv8c/16:0)) (PW001316); phospholipid biosynthesis (CL(19:0cycv8c/15:0cyclo/19:0cycv8c/16:1(9Z))) (PW001317); phospholipid biosynthesis (CL(19:0cycv8c/15:0cyclo/19:0cycv8c/18:1(9Z))) (PW001318); phospholipid biosynthesis (CL(19:0cycv8c/15:0cyclo/19:0cycv8c/19:0cycv8c)) (PW001319); phospholipid biosynthesis (CL(19:0cycv8c/16:0/14:0/14:0)) (PW001320); phospholipid biosynthesis (CL(19:0cycv8c/16:0/14:0/16:0)) (PW001321); phospholipid biosynthesis (CL(19:0cycv8c/16:0/14:0/19:0cycv8c)) (PW001322); phospholipid biosynthesis (CL(19:0cycv8c/16:0/16:0/14:0)) (PW001323)

Protein: Acyl carrier protein (acpP, b1094, UniProt P0A6A8); also called ACP, Cytosolic-activating factor, CAF, Fatty acid synthase acyl carrier protein (part 1 of 3)